Operon: yfcE
Species: Escherichia coli K-12 MG1655
Database: RegulonDB 14.5
Location: 2419234-2419788, reverse strand
Promoter sequences: the transcription start is the capital letter

Genes in order:
1. yfcE (b2300): phosphodiesterase YfcE

Transcription units:
- yfcE, from promoter yfcEp. Weak evidence.
